Dedd (MGI:MGI:1333874)
Organism: Mus musculus
Type: Gene Ontology causal activity model

Annotated activities:
- Dedd acts causally upstream of or within negative regulation of protein catabolic process [mutant phenotype: PMID 21135503]
- Dedd acts causally upstream of or within decidualization [mutant phenotype: PMID 21135503]
- Dedd acts causally upstream of or within negative regulation of transcription of nucleolar large rRNA by RNA polymerase I [direct assay: PMID 9774341]
- Dedd acts causally upstream of or within extrinsic apoptotic signaling pathway via death domain receptors [direct assay: PMID 9774341]
- Dedd has protein binding [physical interaction: PMID 9774341]
- Dedd has protein binding; input Cdk4 [physical interaction: PMID 21135503]
- Dedd has protein binding; input Ccnd3 [physical interaction: PMID 21135503]
- Dedd has protein binding; input Cdk6 [physical interaction: PMID 21135503]